Pathway: riboflavin biosynthesis
Organism: Solidesulfovibrio magneticus (strain ATCC 700980 / DSM 13731 / RS-1) (Desulfovibrio magneticus)

Class: Cofactor biosynthesis

Sub-pathway: riboflavin from 2-hydroxy-3-oxobutyl phosphate and 5-amino-6-(D-ribitylamino)uracil
Step 1 of 2: 6,7-dimethyl-8-ribityllumazine synthase, gene ribH (DMR_04600), UniProt C4XHY9, EC 2.5.1.78
  (2S)-2-hydroxy-3-oxobutyl phosphate + 5-amino-6-(D-ribitylamino)uracil = 6,7-dimethyl-8-(1-D-ribityl)lumazine + phosphate + 2 H2O + H(+) [RHEA:26152]
  Function: Catalyzes the formation of 6,7-dimethyl-8-ribityllumazine by condensation of 5-amino-6-(D-ribitylamino)uracil with 3,4-dihydroxy-2-butanone 4-phosphate. This is the penultimate step in the biosynthesis of riboflavin.
  Evidence for the pathway: by sequence model
